OptFlux repository model iSR432: Aminosugars Metabolism
Organism: an organism that the file does not name
1 reaction.

reaction | equation | compartment | EC | gene rule | PMID
beta-N-acetylhexosaminidase | ctobiose + H2O => 2 N-Acetyl-D-glucosamine | cytosol | 3.2.1.52 | - | -